The Intraflagellar Transporter-A Complex (Ift-A) Family (TC 1.X.1)

Transporter Classification Database family. Class 1: Channels/Pores; subclass 1.X: . 3 transport systems.

1.X.1.1.1  The Intraflagellar transporter (IFT) multiprotein complex. WD repeat-containing protein 35 of 1181 aas and possibly as many as 7 or 8 TMSs. It is a component of the IFT complex A (IFT-A), a complex required for retrograde ciliary transport and entry into cilia of G protein-coupled receptors (GPCRs). It is thus involved in ciliogenesis and ciliary protein trafficking (Takahara et al. 2018) (see the family description). Many other proteins play a role as constituents of the IFT complex, and some of these (but not all of them) are listed under this TC# (Lechtreck 2022).
Example: IFT complex of Homo sapiens WD repeat protein 35 of 1181 aas, Q9P2L0 IFT dynein (part of the motor) of 1066 aas, Q8WVS4 IFT kinesin-2, IFT88, 824 aas, Q13099 IFT25/27 adaptor, 186 aas, (adaptor for cargo BBSome), Q9BW83 IFT56, 554 aas (adaptor for cargo IDA3), A0AVF1 IFT46, 304 aas (adaptor for cargo ODA16), Q9NQC8 IFT81, 676 aas (adaptor for cargo alpha), Q8WYA0 IFT74, 600 aas (adaptor for cargo beta), Q96LB3 IFT122, 1241 aas (adaptor for cargo TULP3), Q9HBG6
Substrates: protein
Proteins: WDR35 (Q9P2L0) - WD repeat-containing protein 35 - Homo sapiens (Human); DYNC2I1 (Q8WVS4) - Cytoplasmic dynein 2 intermediate chain 1 - Homo sapiens (Human) - 1 TMS - Cell projection; IFT88 (Q13099) - Intraflagellar transport protein 88 homolog - Homo sapiens (Human) - 2 TMS; IFT27 (Q9BW83) - Intraflagellar transport protein 27 homolog - Homo sapiens (Human) - Cell projection; IFT56 (A0AVF1) - Intraflagellar transport protein 56 - Homo sapiens (Human) - Cell projection; IFT46 (Q9NQC8) - Intraflagellar transport protein 46 homolog - Homo sapiens (Human); IFT81 (Q8WYA0) - Intraflagellar transport protein 81 homolog - Homo sapiens (Human) - 1 TMS - Cell projection; IFT74 (Q96LB3) - Intraflagellar transport protein 74 homolog - Homo sapiens (Human) - Cell projection; IFT122 (Q9HBG6) - Intraflagellar transport protein 122 homolog - Homo sapiens (Human)

1.X.1.1.2  The sensory ciliary function underlying hearing in the adult fly requires an active maintenance program which involves DmIFT88 and at least two of its signalling transmembrane cargoes, DmGucy2d and Inactive (Werner et al. 2024).
Example: Complex of three proteins of Drosophila melanogaster
Protein: nompB (Q7KRS6) - No mechanoreceptor potential B, isoform D - Drosophila melanogaster (Fruit fly)

1.X.1.1.3  Intraflagellar transport protein complex of several proteins, IFT52, of 426 aas and possibly 1 TMS at about residue 180; IFT57, of 429 aas; IFT43, of 208 aas; IFT46, of 301 aas, and IFT20, of 132 aas (Reddy Palicharla and Mukhopadhyay 2024). See 1.X.1.1.1 for description.
Example: IFT complex of Mus musculus
Substrates: protein
Proteins: Ift52 (Q62559) - Intraflagellar transport protein 52 homolog - Mus musculus (Mouse); Ift57 (Q8BXG3) - Intraflagellar transport protein 57 homolog - Mus musculus (Mouse) - 1 TMS; IFT43 (Q96FT9) - Intraflagellar transport protein 43 homolog - Homo sapiens (Human) - Cytoplasm; Ift46 (Q9DB07) - Intraflagellar transport protein 46 homolog - Mus musculus (Mouse) - Cytoplasm; Ift20 (Q61025) - Intraflagellar transport protein 20 homolog - Mus musculus (Mouse)